monoamine oxidase
KEGG ortholog K00274
Symbol: MAO, aofH
EC: 1.4.3.4

Reactions catalysed:
  Tryptamine + H2O + Oxygen <=> Indole-3-acetaldehyde + Ammonia + Hydrogen peroxide (R02173)
  Tyramine + H2O + Oxygen <=> 4-Hydroxyphenylacetaldehyde + Ammonia + Hydrogen peroxide (R02382)
  Aminoacetone + H2O + Oxygen <=> Methylglyoxal + Ammonia + Hydrogen peroxide (R02529)
  L-Noradrenaline + H2O + Oxygen <=> 3,4-Dihydroxymandelaldehyde + Ammonia + Hydrogen peroxide (R02532)
  Phenethylamine + Oxygen + H2O <=> Phenylacetaldehyde + Ammonia + Hydrogen peroxide (R02613)
  Serotonin + H2O + Oxygen <=> 5-Hydroxyindoleacetaldehyde + Ammonia + Hydrogen peroxide (R02908)
  L-Adrenaline + H2O + Oxygen <=> 3,4-Dihydroxymandelaldehyde + Methylamine + Hydrogen peroxide (R02919)
  N-Acetylputrescine + H2O + Oxygen <=> N4-Acetylaminobutanal + Ammonia + Hydrogen peroxide (R04025)
  Dopamine + H2O + Oxygen <=> 3,4-Dihydroxyphenylacetaldehyde + Ammonia + Hydrogen peroxide (R04300)
  N-Methylhistamine + H2O + Oxygen <=> Methylimidazole acetaldehyde + Ammonia + Hydrogen peroxide (R04674)
  3-Methoxytyramine + H2O + Oxygen <=> 3-Methoxy-4-hydroxyphenylacetaldehyde + Hydrogen peroxide + Ammonia (R04890)
  L-Normetanephrine + H2O + Oxygen <=> 3-Methoxy-4-hydroxyphenylglycolaldehyde + Ammonia + Hydrogen peroxide (R04893)
  L-Metanephrine + H2O + Oxygen <=> 3-Methoxy-4-hydroxyphenylglycolaldehyde + Hydrogen peroxide + Methylamine (R04894)
  3-Hydroxykynurenamine + Oxygen <=> 4,8-Dihydroxyquinoline + Ammonia + Hydrogen peroxide (R04907)
  5-Hydroxykynurenamine + H2O + Oxygen <=> 4,6-Dihydroxyquinoline + Ammonia + Hydrogen peroxide + H2O (R04908)
  Citalopram + Oxygen + H2O <=> Citalopram aldehyde + Dimethylamine + Hydrogen peroxide (R08346)
  Demethylcitalopram + Oxygen + H2O <=> Citalopram aldehyde + Methylamine + Hydrogen peroxide (R08347)
  Didemethylcitalopram + H2O + Oxygen <=> Citalopram aldehyde + Ammonia + Hydrogen peroxide (R08348)
  RCH2NHR' + H2O + Oxygen <=> Aldehyde + R'NH2 + Hydrogen peroxide (R11354)

Pathways:
  Glycine, serine and threonine metabolism (map00260)
  Arginine and proline metabolism (map00330)
  Histidine metabolism (map00340)
  Tyrosine metabolism (map00350)
  Phenylalanine metabolism (map00360)
  Tryptophan metabolism (map00380)
  Isoquinoline alkaloid biosynthesis (map00950)
  Drug metabolism - cytochrome P450 (map00982)
  Metabolic pathways (map01100)
  Biosynthesis of secondary metabolites (map01110)
  Serotonergic synapse (map04726)
  Dopaminergic synapse (map04728)
  Parkinson disease (map05012)
  Cocaine addiction (map05030)
  Amphetamine addiction (map05031)
  Alcoholism (map05034)

Modules:
  GABA biosynthesis, eukaryotes, putrescine => GABA (M00135)

Diseases:
  Brunner syndrome (H00548)

Functional classification:
  Enzymes > 1. Oxidoreductases > 1.4  Acting on the CH-NH2 group of donors > 1.4.3  With oxygen as acceptor > 1.4.3.4  monoamine oxidase

Genes in model organisms:
  Homo sapiens (human): MAOA, MAOB
  Mus musculus (house mouse): Maob, Maoa
  Drosophila melanogaster (fruit fly): shps
  Rattus norvegicus (rat): Maob, Maoa
  Danio rerio (zebrafish): maoa, si:ch211-127i16.2
  Mycobacterium tuberculosis H37Rv: aofH
  Pseudomonas aeruginosa PAO1: PA0421

Cross-references:
  COG: COG1231
  GO: 0004041

References:
  Nagatsu T. Progress in monoamine oxidase (MAO) research in relation to genetic engineering. Neurotoxicology 25:11-20 (2004) doi:10.1016/S0161-813X(03)00085-8
  De Colibus L et al. Three-dimensional structure of human monoamine oxidase A (MAO A): relation to the structures of rat MAO A and human MAO B. Proc Natl Acad Sci U S A 102:12684-9 (2005) doi:10.1073/pnas.0505975102
  Hsu YP et al. Structural features of human monoamine oxidase A elucidated from cDNA and peptide sequences. J Neurochem 51:1321-4 (1988) PMID:3418353
